[50S ribosomal protein L16]-arginine 3-hydroxylase
Rhea reaction RHEA:41556

Enzyme classification: EC 1.14.11.47, [50S ribosomal protein L16]-arginine 3-hydroxylase
Equation: L-arginyl-[ribosomal protein uL16] + 2-oxoglutarate + O2 = (3R)-3-hydroxy-L-arginyl-[ribosomal protein uL16] + succinate + CO2
Left side:
- L-arginyl-[ribosomal protein uL16]: GENERIC:10074; reactive part L-arginine residue (CHEBI:29965)
- 2-oxoglutarate [2-oxoglutarate(2−)]: CHEBI:16810; formula C5H4O5, charge -2; SMILES O=C([O-])CCC(=O)C(=O)[O-]
- O2 [dioxygen]: CHEBI:15379; formula O2, charge 0; SMILES O=O
Right side:
- (3R)-3-hydroxy-L-arginyl-[ribosomal protein uL16]: GENERIC:10075; reactive part (3R)-3-hydroxy-L-arginine residue (CHEBI:78294)
- succinate [succinate(2−)]: CHEBI:30031; formula C4H4O4, charge -2; SMILES O=C([O-])CCC(=O)[O-]
- CO2 [carbon dioxide]: CHEBI:16526; formula CO2, charge 0; SMILES O=C=O
Reaction SMILES (left to right): *N[C@@H](CCCNC(N)=[NH2+])C(*)=O.O=C([O-])CCC(=O)C(=O)[O-].O=O>>*N[C@H](C(*)=O)[C@H](O)CCNC(N)=[NH2+].O=C([O-])CCC(=O)[O-].O=C=O
Status: approved, chemically balanced.
Gene Ontology function: GO:0106157 peptidyl-arginine 3-dioxygenase activity
Cross-references: EcoCyc RXN0-7090; MetaCyc RXN0-7090
Specific form of: L-arginyl-[protein] + 2-oxoglutarate + O2 = (3R)-3-hydroxy-L-arginyl-[protein] + succinate + CO2 (RHEA:56744)

Enzymes curated in Swiss-Prot (1 proteins, 1 organisms):
- Escherichia coli (strain K12): roxA, Ribosomal protein uL16 3-hydroxylase (P27431; experimental; PMID:23103944)

Literature: PMID:24530688, PMID:23103944
